Curated chemical-gene interactions, Comparative Toxicogenomics Database
Organism: Mesocricetus auratus

Effects on cell and tissue processes:
- MTF1 protein affects the reaction [the compound affects cellular response to silver ion], in Kidney, Cell Line (PMID 8108390)
- the compound affects cellular response to silver ion, in Kidney, Cell Line (PMID 8108390)

Compound: Silver (MeSH D012834)
